Acetylation in Tumor Immune Evasion Regulation
Acetylation in Tumor Immune Evasion Regulation. Jun Lu, et al. Front Pharmacol. 2021;12:771588. PMC8645962, F1

HADCs regulate tumor immunity and tumor immune microenvironment. Deacetylase regulates tumor immune response through multiple pathways. HDAC1,3,4,6,8,9 and Sirt1,2,6,7 regulate the expression of PD-L1 by regulating the IFN signaling pathway. HDAC1,2,6 regulates the expression of MHC, which affect the recognition of tumor cells by T cells. Sirt1, 2, 3 affect tumor immunity by changing the activity of T cells, HDAC1, 2, 10 could affect the function of Treg cells, and HDAC5 promotes the differentiation of naive T cells into Treg cells. Sirt2,3 could affect the activity of NK cells. HDAC7 both enhances the anti-tumor function of macrophages and the antigen presentation function of DC cells. HDAC1, 5, 6, 11 and Sirt1, 4, 5 modulate the tumor microenvironment by affecting the secretion of cytokines. Red lines and text colors represent the promoting effects of tumor immunity, while blue represents the tumor immunosuppression effects. Dotted lines indicate the regulation and function of cytokines. Abbreviations: T cell, T lymphocyte; NK, natural killer cell; DC, dendritic cells; MDSC, myeloid-derived suppressor cell; IFN-γ, interferon-γ; IFNγ R, interferon-γ receptor; IL, interleukin; JAK, Janus kinase; STAT, signal transducer and activator of transcription; TNF-α, tumor necrosis factor-α; Treg, regulatory T cell; IRF, interferon regulatory factor; PD-L1, programmed death-ligand 1; MHC, major histocompatibility complex; Sirt, sirtuins; HDAC, histone deacetylases.

Text mining of the figure suggests these Homo sapiens genes: HDAC6, HDAC7, SIRT3, SIRT2, HDAC1, HDAC4, HDAC8, JAK1, JAK2, HDAC11, IFNG, HDAC5, IH, HDAC2, SIRT1, FOXP3, HDAC10, SIRT4, SIRT5, SIRT6, SIRT7, HDAC3
